Causal activity model. Organism: Danio rerio.

1. activity of notch3 [PMID 23863484]
   is causally upstream of or within step 2 (symmetric cell division) [PMID 23863484]
2. symmetric cell division
   occurs in: radial glial cell [PMID 23863484]; forebrain [PMID 23863484]

Gene products: notch3

Model: ZDB-PUB-130729-10 notch3